30S ribosomal protein S9 (rpsI, b3230, UniProt P0A7X3)

Organism: Escherichia coli K-12 MG1655
General function: translation
Specific function: The C-terminal tail plays a role in the affinity of the 30S P site for different tRNAs. Mutations that decrease this affinity are suppressed in the 70S ribosome.

Gene Ontology
Function: cytosolic small ribosomal subunit; structural constituent of ribosome; translation; tRNA binding